Anxa3, annexin A3 (Rattus norvegicus)
=====================================

Lipid-related gene in the LIPID MAPS Proteome Database (LMP012496). Gene ID 25291. UniProt P14669.

Synonyms: LC3; Anx3; LRRGT00047;
Alternate names: annexin A3; PAP-III; annexin-3; lipocortin III; 35-alpha calcimedin; Annexin III (Lipocortin III); placental anticoagulant protein III;
Map Location: 14p22
Summary: inhibits phospholipase A2 activity [RGD, Feb 2006]
Function: Inhibitor of phospholipase A2, also possesses anti- coagulant properties.
Similarity: Belongs to the annexin family
Similarity: Contains 4 annexin repeats
GO function: calcium-dependent phospholipid binding (IDA); calcium ion binding (IEA); phospholipase A2 inhibitor activity (IDA)
GO process: hippocampus development (IEP); negative regulation of catalytic activity (IDA); organ regeneration (IEP); positive regulation of DNA metabolic process (IMP); response to glucocorticoid (IEP); response to growth factor (IEP)
GO component: axon (IDA); dendrite (IDA); neuronal cell body (IDA)
Domains: Annexin; Annexin repeat, conserved site; Annexin, type III; Annexin_repeat